Organism: Homo sapiens
EC: 2.5.1.18
Copies in the complex: 3

Reactions catalysed:
Aldophosphamide + Glutathione => 4-Glutathionyl cyclophosphamide + Water

Function:
Conjugation of reduced glutathione to a wide number of exogenous and endogenous hydrophobic electrophiles. Has a wide substrate specificity.

Enzyme or complex: Microsomal glutathione S-transferase 1 (MGST1, UniProt P10620)